7,8-dihydropterin-6-ylmethyl-4-(B-D-ribofuranosyl) aminobenzene 5'-phosphate (cpd15851) in ModelSEED biochemistry

formula C18H21N6O8P, charge -2, mass 480.0

BiGG dhrfap

Formed in:
- 2-Amino-4-hydroxy-6-hydroxymethyl-7-8-dihydropteridinediphosphate + 4-(B-D-ribofuranosyl)aminobenzene 5'-phosphate <=> PPi + 7,8-dihydropterin-6-ylmethyl-4-(B-D-ribofuranosyl) aminobenzene 5'-phosphate (rxn10491)
Consumed in:
- 7,8-dihydropterin-6-ylmethyl-4-(B-D-ribofuranosyl) aminobenzene 5'-phosphate + coenzyme ferredoxin 420-2 (reduced) <=> 7,8-dihydropterin-6-ylmethyl-1-(4-aminophenyl)-1-deoxy-D-ribitol 5'-phosphate + coenzyme ferredoxin 420-2 (oxidized) (rxn10552)